Predicted human protein complexes, hu.MAP 2.0, confidence level 3 of 5 (1 is the highest)

Complex 04349: MORF4L1, YEATS4, EP400, MRGBP, BRD8, EPC2, ING3, EPC1, KAT5
Complex 04350: CDV3, MSN
Complex 04351: DOCK10, DOCK9
Complex 04354: NINL, RGS2
Complex 04357: EEF1A2, TTLL12, PBDC1
Complex 04363: HIVEP2, HIVEP1, CDC25B, BTRC, MLPH
Complex 04372: TEX264, PREB
Complex 04375: MORF4L1, MRFAP1, GATAD1, PALB2, EMSY
Complex 04386: TRAPPC6B, TRAPPC13, TRAPPC14, TRAPPC4, TRAPPC1, TRAPPC3, TRAPPC5
Complex 04388: CFL1, CAP2
Complex 04393: PABPC1, PABPC4
Complex 04406: ARHGAP26, ARHGAP10, OPHN1, C2CD2
Complex 04408: TRIM56, CNBP
Complex 04409: CNN3, CNN2
Complex 04414: CEP76, FHL5
Complex 04424: NDUFA1, NDUFA8, NDUFV3
Complex 04442: CORO1C, TWF1
Complex 04443: ACOT11, ACOT12, ZBTB8A
Complex 04458: PPP2R1B, PPP2R5E, PPP2R1A, EIF4A1, PPP2CA
Complex 04482: HIF1A, NPAS1, ARNT
Complex 04494: UPP1, CUTA
Complex 04498: UBE2E1, USP8
Complex 04508: IER3IP1, WASHC3, MGAT4A, HSBP1, WASH6P
Complex 04520: ASIC1, ASIC2
Complex 04522: SEC22B, STX18, SCFD1, BNIP1, BET1
Complex 04532: SPECIALin_UniProt_but_no_gene, SRSF11, LUC7L3, RBM39, DDX46, U2AF2
Complex 04535: SEPTIN10, SEPTIN14, SEPTIN11, SEPTIN2, SEPTIN9, SEPTIN7, SEPTIN1, SEPTIN3, SEPTIN6, SEPTIN5, SEPTIN8
Complex 04544: SMARCA5, RBBP4, NASP
Complex 04564: CLPB, HAX1, ICA1
Complex 04568: DCAF11, CUL4A, DDB2
Complex 04579: GOT2, IDI1, ACO2, CAT
Complex 04580: TARDBP, RAD23B, UBAP2
Complex 04581: RAB2A, RAB2B
Complex 04584: MLLT1, AFF1, ICE1, AFF4, EAF1, ELL3, EAF2
Complex 04585: MRPL50, MRPL52, MRPL33
Complex 04624: ATP5F1A, ATP5F1B, ATP5F1D, ATP5ME, ATP5PF, ATP5MG, ATP5PO, ATP5PD, ATP5PB
Complex 04629: ATXN7L2, TSFM
Complex 04674: AGO2, AGO1
Complex 04678: OSER1, LACC1
Complex 04684: PRKAR2A, PRKAR1B, PRKAR2B, PRKAR1A, PRKACG, PRKACB, AKAP11, PRKACA, AKAP5, AKAP9